Complex: TFIIE complex
Species: Homo sapiens
Database: CORUM
Functions: nucleus; DNA-templated transcription initiation; regulation of DNA-templated transcription; regulation of RNA biosynthetic process
Purification: coimmunoprecipitation
Reference: PMID 9836642

Subunits (2):
- GTF2E2 (general transcription factor IIE subunit 2): Transcription initiation factor IIE subunit beta
- GTF2E1 (general transcription factor IIE subunit 1): General transcription factor IIE subunit 1
